A mathematical model


Rules and equations
- d(vs)/dt = ((-gls) * (vs - vl) - gna * minfs(vs)^2 * hs * (vs - vna) - gkdr * ns * (vs - vk) - gkatp * natp * poatp * (vs - vk) + gc / pp * (vd - vs) + ip0 / pp) / cm
- d(vd)/dt = ((-gld) * (vd - vl) - icad - gkahp * qd * (vd - vk) - gkc * cd * chid * (vd - vk) - gkatp * natp * poatp * (vd - vk) + gc * (vs - vd) / (1 - pp)) / cm
- d(cad)/dt = (-0.13) * icad - 0.075 * cad
- d(hs)/dt = alphahs(vs) - (alphahs(vs) + betahs(vs)) * hs
- d(ns)/dt = alphans(vs) - (alphans(vs) + betans(vs)) * ns
- d(sd)/dt = alphasd(vd) - (alphasd(vd) + betasd(vd)) * sd
- d(cd)/dt = alphacd(vd) - (alphacd(vd) + betacd(vd)) * cd
- d(qd)/dt = alphaqd - (alphaqd + betaqd) * qd
- d(s)/dt = (alphas * (1 - s) - betas * s) / taus + noise * w * varnoise
- iatp = {init_atp if t < tstim; otherwise final_atp}
- icad = gca * sd * sd * (vd - vca)
- alphaqd = min(2e-05 * cad, 0.01)
- betaqd = 0.001
- chid = min(cad / 250, 1)
- poatp = 0.8 / (1 + (iatp * s / 0.023)^2)
- betas = alphas * (1 / s0 - 1)
- varnoise = sqrt((alphas * (1 - s) + betas * s) / (taus * natp))
- ica = icad
- gkq = gkahp * qd
- gkc = gkc * cd * chid
- ikatp = gkatp * natp * poatp * (vs - vk)
- t = time

Functions
- max(x, y) = {x if x > y; otherwise y}
- min(x, y) = {x if x < y; otherwise y}
- heav(x) = {0 if x < 0; 0.5 if x = 0; 1 if x > 0; otherwise 0}
- mod(x, y) = {x - y * ceiling(x / y) if x < 0 xor y < 0; otherwise x - y * floor(x / y)}
- alphams(v) = 0.32 * (-46.9 - v) / (exp((-46.9 - v) / 4) - 1)
- betams(v) = 0.28 * (v + 19.9) / (exp((v + 19.9) / 5) - 1)
- minfs(v) = alphams(v) / (alphams(v) + betams(v))
- alphans(v) = 0.016 * (-24.9 - v) / (exp((-24.9 - v) / 5) - 1)
- betans(v) = 0.25 * exp(-1 - 0.025 * v)
- alphahs(v) = 0.128 * exp((-43 - v) / 18)
- betahs(v) = 4 / (1 + exp((-20 - v) / 5))
- alphasd(v) = 1.6 / (1 + exp((-0.072) * (v - 5)))
- betasd(v) = 0.02 * (v + 8.9) / (exp((v + 8.9) / 5) - 1)
- alphacd(v) = (1 - heav(v + 10)) * exp((v + 50) / 11 - (v + 53.5) / 27) / 18.975 + heav(v + 10) * 2 * exp((-53.5 - v) / 27)
- betacd(v) = (1 - heav(v + 10)) * (2 * exp((-53.5 - v) / 27) - alphacd(v))

Parameters
vs = -60; vd = -60; s = 0.185; w = 0; ip0 = 0.75; gls = 0.1; gld = 0.1; gna = 30; gkdr = 15; gca = 9; gkahp = 0.8; vna = 60
vca = 80; vk = -75; vl = -60; vsyn = 0; gc = 2.1; pp = 0.5; cm = 3; alphac = 2; betac = 0.1; tstim = 4000; n = 500; gkatp = 0
init_atp = 0.1; final_atp = 0.5; natp = 10; alphas = 1; taus = 100; noise = 1; s0 = 0.2; cad = 0; hs = 0; ns = 0; sd = 0; cd = 0
qd = 0

Initial assignments
- gkatp = 0.0236 * 4^0.24

This is NeuronKATP_Stoch.ode (SBML model, repository matthiaskoenig/sbmlutils).



XPP model
This model was converted from XPP ode format to SBML using sbmlutils-0.1.5a6.
# Adoped from Pinsky-Rinzel CA3 pyramidal cell model # # Pinsky and Rinzel, J Comput Neurosci 1994;1:39-60. # K(ATP) channel was inserted into the model. # Parameters for K(ATP) channels were from Koyto model # Matsuoka et al. Prog Biophys Mol Biol 2004;85:279-299. # # stochastic simulation of flunctuations in intracellular ATP
# initial conditions init Vs=-60, Vd=-60, s=0.185 wiener w
# Parameter values par ip0=0.75 par gLs=0.1 gLd=0.1 gNa=30 gKdr=15 gCa=9 gKahp=0.8 gKC=15 par VNa=60 VCa=80 VK=-75 VL=-60 Vsyn=0 par gc=2.1 pp=0.5 Cm=3 par alphac=2 betac=0.1 par tstim=4.0e3 n=500 par gkatp=0.0236*(4^0.24) par init_atp=0.1 final_atp=0.5 par natp=10 iatp=if(t<tstim)then(init_atp)else(final_atp)
# Pyramidal cell functions ICad = gCa*sd*sd*(Vd-VCa) alphams(v) = 0.32*(-46.9-v)/(exp((-46.9-v)/4.0)-1.0) betams(v) = 0.28*(v+19.9)/(exp((v+19.9)/5.0)-1.0) Minfs(v) = alphams(v)/(alphams(v)+betams(v)) alphans(v) = 0.016*(-24.9-v)/(exp((-24.9-v)/5.0)-1.0) betans(v) = 0.25*exp(-1.0-0.025*v) alphahs(v) = 0.128*exp((-43.0-v)/18.0) betahs(v) = 4.0/(1.0+exp((-20.0-v)/5.0)) alphasd(v) = 1.6/(1.0+exp(-0.072*(v-5.0))) betasd(v) = 0.02*(v+8.9)/(exp((v+8.9)/5.0)-1.0) alphacd(v) = (1.0-heav(v+10.0))*exp((v+50.0)/11-(v+53.5)/27)/18.975+heav(v+10.0)*2.0*exp((-53.5-v)/27.0) betacd(v) = (1.0-heav(v+10.0))*(2.0*exp((-53.5-v)/27.0)-alphacd(v)) alphaqd = min(0.00002*Cad,0.01) betaqd = 0.001 chid = min(Cad/250.0,1.0)
# Level of intracellular ATP concentration poatp = 0.8/(1+(iatp*s/0.023)^2)
# Stochastics par alphas=1, taus=100, noise=1, s0=0.2 betas = alphas*(1/s0 - 1) varnoise=sqrt((alphas*(1 - s)+betas*s)/(taus*natp))
# Output cols are t, ODEs, AUXs in order, here: # t versus vd cad hs ns sd cd qd gqk gkc Vs'=(-gLs*(Vs-VL)-gNa*(Minfs(Vs)^2)*hs*(Vs-VNa)-gKdr*ns*(Vs-VK)-gkatp*natp*poatp*(Vs-VK)+(gc/pp)*(Vd-Vs)+Ip0/pp)/Cm Vd'=(-gLd*(Vd-VL)-ICad-gKahp*qd*(Vd-VK)-gKC*cd*chid*(Vd-VK)-gkatp*natp*poatp*(Vd-VK)+(gc*(Vs-Vd))/(1.0-pp))/Cm Cad'= -0.13*ICad-0.075*Cad hs'= alphahs(Vs)-(alphahs(Vs)+betahs(Vs))*hs ns'= alphans(Vs)-(alphans(Vs)+betans(Vs))*ns sd'= alphasd(Vd)-(alphasd(Vd)+betasd(Vd))*sd cd'= alphacd(Vd)-(alphacd(Vd)+betacd(Vd))*cd qd'= alphaqd-(alphaqd+betaqd)*qd s' = (alphas*(1-s)-betas*s)/taus + noise*w*varnoise
# auxiliary equationns aux Ica=ICad aux gkq = gKahp*qd aux gkc = gKC*cd*chid aux ikatp = gkatp*natp*poatp*(Vs-VK) aux iatp=iatp*s
# For stochastics, CVODE can not be used. @ maxstor=1000000, total=1.0e4, bounds=10000, xlo=0, xhi=1.0e4, ylo=-90, yhi=60 @ meth=Euler, atol=1e-10, toler=1e-10, dt=0.05 done
This file has been produced by sbmlutils.
Copyright © 2017 Matthias Koenig
Redistribution and use of any part of this model, with or without modification, are permitted provided that the following conditions are met:
Redistributions of this SBML file must retain the above copyright notice, this list of conditions and the following disclaimer.
Redistributions in a different form must reproduce the above copyright notice, this list of conditions and the following disclaimer in the documentation and/or other materials provided with the distribution.